Enzyme: hydroperoxide dehydratase
EC 4.2.1.92
Class: Lyases > Carbon-oxygen lyases > Hydro-lyases
Systematic name: (9Z,11E,15Z)-(13S)-hydroperoxyoctadeca-9,11,15-trienoate 12,13-hydro-lyase [(9Z,15Z)-(13S)-12,13-epoxyoctadeca-9,11,15-trienoate-forming]
Also called: hydroperoxide isomerase; linoleate hydroperoxide isomerase; linoleic acid hydroperoxide isomerase; HPI; (9Z,11E,14Z)-(13S)-hydroperoxyoctadeca-9,11,14-trienoate 12,13-hydro-lyase; (9Z,11E,14Z)-(13S)-hydroperoxyoctadeca-9,11,14-trienoate 12,13-hydro-lyase [(9Z)-(13S)-12,13-epoxyoctadeca-9,11-dienoate-forming]; allene oxide synthase; AOS

Reaction
(9Z,11E,15Z)-(13S)-hydroperoxyoctadeca-9,11,15-trienoate = (9Z,15Z)-(13S)-12,13-epoxyoctadeca-9,11,15-trienoate + H2O

Reactions in KEGG
9(S)-HPOT <=> 9,10-EOT + H2O (R07865)
13(S)-HPOT <=> (9Z,15Z)-(13S)-12,13-Epoxyoctadeca-9,11,15-trienoic acid + H2O (R07863)

Substrates
(9Z,11E,15Z)-(13S)-hydroperoxyoctadeca-9,11,15-trienoate

Products
(9Z,15Z)-(13S)-12,13-epoxyoctadeca-9,11,15-trienoate; H2O

Pathways
alpha-Linolenic acid metabolism (map00592)
Metabolic pathways (map01100)
Biosynthesis of secondary metabolites (map01110)

Comment
Acts on a number of unsaturated fatty-acid hydroperoxides, forming the corresponding allene oxides. The product of the above reaction is unstable and is acted upon by EC 5.3.99.6, allene-oxide cyclase, to form the cyclopentenone derivative (15Z)-12-oxophyto-10,15-dienoate (OPDA), which is the first cyclic and biologically active metabolite in the jasmonate biosynthesis pathway [3]. The enzyme from many plants belongs to the CYP-74 family of P-450 monooxygenases [4].

Orthologs
hydroperoxide dehydratase (AOS, CYP74A, K01723): Arabidopsis AOS

History
EC 4.2.1.92 created 1992, modified 2008

References
Esselman WJ and Clagett CO. Products of linoleic hydroperoxide-decomposing enzyme of alfalfa seed. J Lipid Res 15:173-8 (1974) PMID:4208994
Hamberg M. Mechanism of corn hydroperoxide isomerase - detection of 12,13(S)-oxido-9(Z),11-octadecadienoic acid. Biochim Biophys Acta 920:76-84 (1987)
Hamberg M. Biosynthesis of 12-oxo-10,15(Z)-phytodienoic acid: identification of an allene oxide cyclase. Biochem Biophys Res Commun 156:543-50 (1988) PMID:3178850
Laudert D et al. Cloning, molecular and functional characterization of Arabidopsis thaliana allene oxide synthase (CYP 74), the first enzyme of the octadecanoid pathway to jasmonates. Plant Mol Biol 31:323-35 (1996) PMID:8756596
